Curated lipid reactions of one Mus musculus enzyme (SwissLipids):

1. 1-hexadecanoyl-sn-glycero-3-phosphocholine + hexadecanoyl-CoA => 1,2-dihexadecanoyl-sn-glycero-3-phosphocholine + CoA (RHEA:35984)
2. 1-O-hexadecyl-sn-glycero-3-phosphocholine + hexadecanoyl-CoA => CoA + 1-O-hexadecyl-2-hexadecanoyl-sn-glycero-3-phosphocholine (RHEA:37812)
3. hexadecanoyl-CoA + 1-O-(1Z-alkenyl)-sn-glycero-3-phosphocholine => CoA + 1-(Z)-alk-1-enyl-2-palmitoyl-sn-glycero-3-phosphocholine (RHEA:37820)
4. hexadecanoyl-CoA + 1-hexadecanoyl-sn-glycero-3-phospho-(1'-sn-glycerol) => CoA + 1,2-dihexadecanoyl-sn-glycero-3-phospho-(1'-sn-glycerol) (RHEA:35852)
5. hexadecanoyl-CoA + 1-dodecanoyl-sn-glycero-3-phosphocholine => CoA + 1-dodecanoyl-2-hexadecanoyl-sn-glycero-3-phosphocholine (RHEA:37512)
6. hexadecanoyl-CoA + 1-tetradecanoyl-sn-glycero-3-phosphocholine => 1-tetradecanoyl-2-hexadecanoyl-sn-glycero-3-phosphocholine + CoA (RHEA:37656)
7. 1-O-octadecyl-sn-glycero-3-phosphocholine + hexadecanoyl-CoA => 1-O-octadecyl-2-hexadecanoyl-sn-glycero-3-phosphocholine + CoA (RHEA:37840)
8. hexadecanoyl-CoA + 1-octadecanoyl-sn-glycero-3-phosphocholine => 1-octadecanoyl-2-hexadecanoyl-sn-glycero-3-phosphocholine + CoA (RHEA:37528)
9. 1-(9Z-octadecenoyl)-sn-glycero-3-phosphocholine + hexadecanoyl-CoA => CoA + 1-(9Z-octadecenoyl)-2-hexadecanoyl-sn-glycero-3-phosphocholine (RHEA:37384)
10. 1-eicosanoyl-sn-glycero-3-phosphocholine + hexadecanoyl-CoA => 1-eicosanoyl-2-hexadecanoyl-sn-glycero-3-phosphocholine + CoA (RHEA:37844)
11. 1-hexadecanoyl-sn-glycero-3-phosphocholine + hexanoyl-CoA => CoA + 1-hexadecanoyl-2-hexanoyl-sn-glycero-3-phosphocholine (RHEA:37856)
12. octanoyl-CoA + 1-hexadecanoyl-sn-glycero-3-phosphocholine => CoA + 1-hexadecanoyl-2-octanoyl-sn-glycero-3-phosphocholine (RHEA:37860)
13. 1-hexadecanoyl-sn-glycero-3-phosphocholine + decanoyl-CoA => CoA + 1-hexadecanoyl-2-decanoyl-sn-glycero-3-phosphocholine (RHEA:37864)
14. dodecanoyl-CoA + 1-hexadecanoyl-sn-glycero-3-phosphocholine => CoA + 1-hexadecanoyl-2-dodecanoyl-sn-glycero-3-phosphocholine (RHEA:37516)
15. tetradecanoyl-CoA + 1-hexadecanoyl-sn-glycero-3-phosphocholine => 1-hexadecanoyl-2-tetradecanoyl-sn-glycero-3-phosphocholine + CoA (RHEA:37868)
16. (9Z)-octadecenoyl-CoA + 1-hexadecanoyl-sn-glycero-3-phosphocholine => CoA + 1-hexadecanoyl-2-(9Z-octadecenoyl)-sn-glycero-3-phosphocholine (RHEA:35992)
17. (9Z,12Z)-octadecadienoyl-CoA + 1-hexadecanoyl-sn-glycero-3-phosphocholine => 1-hexadecanoyl-2-(9Z,12Z-octadecadienoyl)-sn-glycero-3-phosphocholine + CoA (RHEA:35996)
18. 1-hexadecanoyl-sn-glycero-3-phosphocholine + (4Z,7Z,10Z,13Z,16Z,19Z)-docosahexaenoyl-CoA => CoA + 1-hexadecanoyl-2-(4Z,7Z,10Z,13Z,16Z,19Z-docosahexaenoyl)-sn-glycero-3-phosphocholine (RHEA:37476)
19. 1-hexadecanoyl-sn-glycero-3-phosphocholine + acetyl-CoA => CoA + 1-hexadecanoyl-2-acetyl-sn-glycero-3-phosphocholine (RHEA:37704)
20. eicosanoyl-CoA + 1-hexadecanoyl-sn-glycero-3-phosphocholine => 1-hexadecanoyl-2-eicosanoyl-sn-glycero-3-phosphocholine + CoA (RHEA:43265)
21. 1-O-hexadecyl-sn-glycero-3-phosphocholine + acetyl-CoA => CoA + 1-O-hexadecyl-2-acetyl-sn-glycero-3-phosphocholine (RHEA:37720)

This is Lpcat1 (Lysophosphatidylcholine acyltransferase 1, Q3TFD2), Mus musculus.